Amitrole
Bos taurus, Comparative Toxicogenomics Database, MeSH D000640

Interactions in context:
- Amitrole inhibits the reaction [CAT protein results in decreased activity of XDH protein] (PMID 8021293)
